Butabarbital Drug Metabolism Action Pathway (PW144366)

Organism: Homo sapiens
Category: Drug Action

Compounds and other labels in the diagram
Butabarbital